Another Unmet Need against Residual Risk of Atherosclerotic Cardiovascular Disease: Can “Thrombin Pathway” Be a New Target for Therapy?
Another Unmet Need against Residual Risk of Atherosclerotic Cardiovascular Disease: Can “Thrombin Pathway” Be a New Target for Therapy?. Hyun Kuk Kim, et al. Korean Circ J. 2020 Sep;50(9):817-821. PMC7440994, Figure 1

Factor Xa and thrombin contribute to atherothrombotic events through various mechanisms. Factor Xa (via PAR-1 and PAR-2) and thrombin (via PAR-1 and PAR-4) regulate the activation of endothelial cells, leukocytes, platelets, and vascular SMCs. PAR-mediated signaling are involved in endothelial cell activation and dysfunction, inflammatory process by production of pro-inflammatory cytokines and chemokines, and proliferation and apoptosis of vascular SMCs. Sustained inflammation in the lesion induces plaque instability and promotes plaque rupture. Thrombin is critical for platelet activation (via PAR-1 and PAR-4) and fibrin formation, which contribute to platelet-fibrin clot formation after plaque rupture. This experimental study showed that dabigatran has a potential to decrease progression of atherosclerotic plaque through reducing PFCS, and increasing spontaneous thrombolytic activity and eNOS.eNOS = endothelial nitric oxide synthase; PAI-1 = plasminogen activator inhibitor-1; PAR = protease-activated receptor; PFCS = platelet-fibrin clot strength; SMC = smooth muscle cell; TAFI = thrombin-activatable fibrinolysis inhibitor; TEG = thromboelastography.
